Curated chemical-gene interactions, Comparative Toxicogenomics Database
Organism: Homo sapiens

The compound results in increased expression of protein:
- CDKN1A, CDKN2A, FTH1, FTL, GLB1, H2AX, TP53 (PMID 38483099)

The compound results in increased phosphorylation of protein:
- MAPK1, MAPK3 (PMID 25858758)
- MAPK14 (PMID 17191120)

The compound results in decreased expression of mRNA:
- HAMP (PMID 25633564)
- TFRC (PMID 16760464)

The compound results in decreased expression of protein:
- TFR2, TFRC (PMID 25633564)

The compound results in increased activity of protein:
- ACO2 (PMID 16625280)

The compound results in increased cleavage of protein:
- CASP3 (PMID 17191120)

The compound results in increased secretion of protein:
- CXCL8 (PMID 10688536)

The compound results in increased expression of mRNA:
- F3 (PMID 25858758)

Interactions in context:
- the compound inhibits the reaction [manganese chloride results in decreased activity of ACO2 protein] (PMID 16625280)
- the compound inhibits the reaction [Manganese results in decreased activity of ACO2 protein] (PMID 16625280)
- the compound inhibits the reaction [Palmitic Acid inhibits the reaction [INS protein results in increased phosphorylation of AKT1 protein]] (PMID 32283200)
- the compound inhibits the reaction [Deferoxamine results in increased expression of ANXA3 protein] (PMID 19515424)
- the compound inhibits the reaction [Deferoxamine results in increased expression of ARHGDIA protein] (PMID 19515424)
- [Cytarabine co-treated with [[the compound results in increased abundance of Iron] co-treated with [Fatty Acids, Omega-3 results in increased abundance of [Eicosapentaenoic Acid co-treated with Docosahexaenoic Acids]]]] results in decreased expression of BCL2 mRNA (PMID 39613235)
- [Cytarabine co-treated with [the compound results in increased abundance of Iron]] results in decreased expression of BCL2 mRNA (PMID 39613235)
- [[the compound results in increased abundance of Iron] co-treated with [Fatty Acids, Omega-3 results in increased abundance of [Eicosapentaenoic Acid co-treated with Docosahexaenoic Acids]]] results in decreased expression of BCL2 mRNA (PMID 39613235)
- [the compound results in increased abundance of Iron] which results in decreased expression of BCL2 mRNA (PMID 39613235)
- BECN1 protein affects the reaction [[the compound results in increased abundance of Iron] which results in increased lipidation of MAP1LC3B protein] (PMID 34826546)
- BECN1 protein affects the reaction [Hydrogen Peroxide inhibits the reaction [[the compound results in increased abundance of Iron] which results in increased lipidation of MAP1LC3B protein]] (PMID 34826546)
- [the compound results in increased abundance of Iron] which results in increased expression of BECN1 protein (PMID 34826546)
- [Hydrogen Peroxide co-treated with [the compound results in increased abundance of Iron]] results in increased expression of BECN1 protein (PMID 34826546)
- the compound affects the reaction [Deferoxamine inhibits the reaction [BMP6 protein results in increased expression of HAMP mRNA]] (PMID 25633564)
- the compound inhibits the reaction [BMP6 protein results in increased expression of HAMP mRNA] (PMID 25633564)
- the compound inhibits the reaction [2-hydroxy-1-naphthylaldehyde isonicotinoyl hydrazone results in decreased expression of CDKN1A protein] (PMID 12807743)
- [Cytarabine co-treated with [[the compound results in increased abundance of Iron] co-treated with [Fatty Acids, Omega-3 results in increased abundance of [Eicosapentaenoic Acid co-treated with Docosahexaenoic Acids]]]] results in increased expression of CXCL8 mRNA (PMID 39613235)
- [Cytarabine co-treated with [the compound results in increased abundance of Iron]] results in increased expression of CXCL8 mRNA (PMID 39613235)
- the compound inhibits the reaction [Ozone results in increased expression of CXCL8 mRNA] (PMID 24862973)
- the compound inhibits the reaction [Ozone results in increased secretion of CXCL8 protein] (PMID 24862973)
- [[the compound results in increased abundance of Iron] co-treated with [Fatty Acids, Omega-3 results in increased abundance of [Eicosapentaenoic Acid co-treated with Docosahexaenoic Acids]]] results in increased expression of CXCL8 mRNA (PMID 39613235)
- [the compound results in increased abundance of Iron] which results in increased expression of CXCL8 mRNA (PMID 39613235)
- the compound inhibits the reaction [Palmitic Acid results in increased phosphorylation of ERN1 protein] (PMID 32283200)
- the compound inhibits the reaction [Deferoxamine results in increased expression of ERP29 protein] (PMID 19515424)
- Deferoxamine inhibits the reaction [the compound results in increased expression of F3 mRNA] (PMID 25858758)
- the compound promotes the reaction [Palmitic Acid results in increased expression of FTH1 protein] (PMID 32283200)
- [the compound results in increased abundance of Iron] which results in increased expression of FTL mRNA (PMID 12393473)
- the compound inhibits the reaction [Deferoxamine results in increased expression of GAPDH protein] (PMID 19515424)
- the compound inhibits the reaction [Deferoxamine results in increased expression of GLO1 protein] (PMID 19515424)
- Deferoxamine promotes the reaction [the compound results in decreased expression of HAMP mRNA] (PMID 25633564)
- [the compound results in increased abundance of Iron] which results in increased expression of HMOX1 mRNA (PMID 12393473)
- the compound inhibits the reaction [Deferoxamine results in increased expression of HSPA1A protein] (PMID 19515424)
- [the compound results in increased abundance of Iron] which results in increased expression of HSPA1L mRNA (PMID 12393473)
- [the compound results in increased abundance of Iron] which results in increased expression of HSPA9 mRNA (PMID 12393473)
- the compound inhibits the reaction [Deferoxamine results in increased expression of HSPD1 protein] (PMID 19515424)
- the compound inhibits the reaction [Ozone results in increased expression of IL6 mRNA] (PMID 24862973)
- the compound inhibits the reaction [Ozone results in increased secretion of IL6 protein] (PMID 24862973)
- the compound inhibits the reaction [Palmitic Acid inhibits the reaction [INS1 protein results in increased uptake of 2-(N-(7-nitrobenz-2-oxa-1,3-diazol-4-yl)amino)-2-deoxyglucose]] (PMID 32283200)
- Thapsigargin inhibits the reaction [the compound inhibits the reaction [Palmitic Acid inhibits the reaction [INS1 protein results in increased uptake of 2-(N-(7-nitrobenz-2-oxa-1,3-diazol-4-yl)amino)-2-deoxyglucose]]] (PMID 32283200)
- Chloroquine promotes the reaction [[the compound results in increased abundance of Iron] which results in increased lipidation of MAP1LC3B protein] (PMID 34826546)
- Chloroquine promotes the reaction [olaparib promotes the reaction [[the compound results in increased abundance of Iron] which results in increased lipidation of MAP1LC3B protein]] (PMID 34826546)
- [the compound results in increased abundance of Iron] which results in increased lipidation of MAP1LC3B protein (PMID 34826546)
- Hydrogen Peroxide inhibits the reaction [Chloroquine promotes the reaction [[the compound results in increased abundance of Iron] which results in increased lipidation of MAP1LC3B protein]] (PMID 34826546)
- Hydrogen Peroxide inhibits the reaction [[the compound results in increased abundance of Iron] which results in increased lipidation of MAP1LC3B protein] (PMID 34826546)
- olaparib promotes the reaction [Chloroquine promotes the reaction [[the compound results in increased abundance of Iron] which results in increased lipidation of MAP1LC3B protein]] (PMID 34826546)
- olaparib promotes the reaction [[the compound results in increased abundance of Iron] which results in increased lipidation of MAP1LC3B protein] (PMID 34826546)
- PARP1 protein affects the reaction [Chloroquine promotes the reaction [[the compound results in increased abundance of Iron] which results in increased lipidation of MAP1LC3B protein]] (PMID 34826546)
- PARP1 protein affects the reaction [[the compound results in increased abundance of Iron] which results in increased lipidation of MAP1LC3B protein] (PMID 34826546)
- SIRT1 protein affects the reaction [[the compound results in increased abundance of Iron] which results in increased lipidation of MAP1LC3B protein] (PMID 34826546)
- [the compound co-treated with Buthionine Sulfoximine] results in decreased phosphorylation of MAPK1 protein (PMID 17191120)
- [the compound co-treated with Buthionine Sulfoximine] results in decreased phosphorylation of MAPK3 protein (PMID 17191120)
- the compound inhibits the reaction [Deferoxamine results in increased expression of MRPS9 protein] (PMID 19515424)
- [the compound results in decreased abundance of Iron] which results in increased expression of MT2A mRNA (PMID 12393473)
- the compound inhibits the reaction [Palmitic Acid results in increased expression of NCOA4 protein] (PMID 32283200)
- Acetylcysteine inhibits the reaction [[the compound co-treated with Buthionine Sulfoximine] results in increased expression of NOS2 mRNA] (PMID 9826428)
- [the compound co-treated with Buthionine Sulfoximine] results in increased expression of NOS2 mRNA (PMID 9826428)
- the compound inhibits the reaction [Deferoxamine results in increased expression of P4HA1 protein] (PMID 19515424)
- [the compound results in increased abundance of Iron] which results in decreased expression of PARP1 protein (PMID 34826546)
- PARP1 protein affects the reaction [[the compound results in increased abundance of Iron] which results in increased expression of SIRT1 protein] (PMID 34826546)
- SIRT1 protein affects the reaction [[the compound results in increased abundance of Iron] which results in decreased expression of PARP1 protein] (PMID 34826546)
- the compound inhibits the reaction [Deferoxamine results in increased expression of PDHB protein] (PMID 19515424)
- the compound inhibits the reaction [Deferoxamine results in increased expression of PGK1 protein] (PMID 19515424)
- [the compound results in increased abundance of Iron] which results in increased expression of PMP22 mRNA (PMID 12393473)
- the compound inhibits the reaction [Deferoxamine results in increased expression of PPIA protein] (PMID 19515424)
- the compound inhibits the reaction [Ozone results in increased expression of PTGS2 mRNA] (PMID 24862973)
- the compound inhibits the reaction [Deferoxamine results in increased expression of RACK1 protein] (PMID 19515424)
- [the compound results in increased abundance of Iron] which results in increased expression of SIRT1 protein (PMID 34826546)
- olaparib promotes the reaction [[the compound results in increased abundance of Iron] which results in increased expression of SIRT1 protein] (PMID 34826546)
- the compound inhibits the reaction [Ozone results in increased expression of SOD1 mRNA] (PMID 24862973)
- the compound inhibits the reaction [TF protein results in increased uptake of Iron] (PMID 11335103)
- [the compound results in decreased abundance of Iron] which results in increased expression of TFRC mRNA (PMID 12393473)
- [Cytarabine co-treated with [the compound results in increased abundance of Iron]] results in increased expression of TNF mRNA (PMID 39613235)
- [the compound results in increased abundance of Iron] which results in increased expression of TNF mRNA (PMID 39613235)
- [Cytarabine co-treated with [[the compound results in increased abundance of Iron] co-treated with [Fatty Acids, Omega-3 results in increased abundance of [Eicosapentaenoic Acid co-treated with Docosahexaenoic Acids]]]] results in increased expression of TP53 mRNA (PMID 39613235)
- [Cytarabine co-treated with [the compound results in increased abundance of Iron]] results in increased expression of TP53 mRNA (PMID 39613235)
- [[the compound results in increased abundance of Iron] co-treated with [Fatty Acids, Omega-3 results in increased abundance of [Eicosapentaenoic Acid co-treated with Docosahexaenoic Acids]]] results in increased expression of TP53 mRNA (PMID 39613235)
- the compound inhibits the reaction [Deferoxamine results in increased expression of TPD52L1 protein] (PMID 19515424)
- the compound inhibits the reaction [Deferoxamine results in increased expression of VDAC2 protein] (PMID 19515424)
- the compound inhibits the reaction [Palmitic Acid results in increased expression of XBP1 protein] (PMID 32283200)

Effects on cell and tissue processes:
- BECN1 protein affects the reaction [[Hydrogen Peroxide co-treated with [the compound results in increased abundance of Iron]] results in increased apoptotic process], in Endometrium, Stromal Cells, Cells, Cultured (PMID 34826546)
- [[[Fatty Acids, Omega-3 results in increased abundance of [Eicosapentaenoic Acid co-treated with Docosahexaenoic Acids]] co-treated with [the compound results in increased abundance of Iron]] co-treated with Cytarabine] results in increased apoptotic process, in B-Lymphocytes, Cell Line, Tumor (PMID 39613235)
- [[Fatty Acids, Omega-3 results in increased abundance of [Eicosapentaenoic Acid co-treated with Docosahexaenoic Acids]] co-treated with [the compound results in increased abundance of Iron]] results in increased apoptotic process, in B-Lymphocytes, Cell Line, Tumor (PMID 39613235)
- [[the compound results in increased abundance of Iron] which co-treated with Cytarabine] results in increased apoptotic process, in B-Lymphocytes, Cell Line, Tumor (PMID 39613235)
- [the compound results in increased abundance of Iron] which results in increased apoptotic process, in B-Lymphocytes, Cell Line, Tumor (PMID 39613235)
- [Hydrogen Peroxide co-treated with [the compound results in increased abundance of Iron]] results in increased apoptotic process, in Endometrium, Stromal Cells, Cells, Cultured (PMID 34826546)
- [the compound results in increased abundance of Iron] which results in increased autophagy, in Endometrium, Stromal Cells, Cells, Cultured (PMID 34826546)
- BECN1 protein affects the reaction [[the compound results in increased abundance of Iron] which results in decreased cell population proliferation], in Endometrium, Stromal Cells, Cells, Cultured (PMID 34826546)
- Chloroquine promotes the reaction [Hydrogen Peroxide promotes the reaction [[the compound results in increased abundance of Iron] which results in decreased cell population proliferation]], in Endometrium, Stromal Cells, Cells, Cultured (PMID 34826546)
- the compound results in decreased cell population proliferation, in Kidney, Cell Line (PMID 38483099)
- [the compound results in increased abundance of Iron] which results in decreased cell population proliferation, in Endometrium, Stromal Cells, Cells, Cultured (PMID 34826546)
- Hydrogen Peroxide promotes the reaction [[the compound results in increased abundance of Iron] which results in decreased cell population proliferation], in Endometrium, Stromal Cells, Cells, Cultured (PMID 34826546)
- MAP1LC3B protein affects the reaction [[the compound results in increased abundance of Iron] which results in decreased cell population proliferation], in Endometrium, Stromal Cells, Cells, Cultured (PMID 34826546)
- PARP1 protein affects the reaction [[the compound results in increased abundance of Iron] which results in decreased cell population proliferation], in Endometrium, Stromal Cells, Cells, Cultured (PMID 34826546)
- the compound affects cellular iron ion homeostasis, in B-Lymphocytes, Cell Line, Tumor (PMID 39613235)
- [the compound affects cellular iron ion homeostasis] which results in increased abundance of Iron, in B-Lymphocytes, Cell Line, Tumor, Intracellular Space (PMID 39613235)
- [Cytarabine co-treated with [[the compound results in increased abundance of Iron] co-treated with [Fatty Acids, Omega-3 results in increased abundance of [Eicosapentaenoic Acid co-treated with Docosahexaenoic Acids]]]] results in decreased cellular metabolic process, in B-Lymphocytes, Cell Line, Tumor (PMID 39613235)
- [Cytarabine co-treated with [the compound results in increased abundance of Iron]] results in decreased cellular metabolic process, in B-Lymphocytes, Cell Line, Tumor (PMID 39613235)
- [[the compound results in increased abundance of Iron] co-treated with [Fatty Acids, Omega-3 results in increased abundance of [Eicosapentaenoic Acid co-treated with Docosahexaenoic Acids]]] results in decreased cellular metabolic process, in B-Lymphocytes, Cell Line, Tumor (PMID 39613235)
- [[the compound results in increased abundance of Iron] which co-treated with Fatty Acids, Omega-3] results in decreased cellular metabolic process, in B-Lymphocytes, Cell Line, Tumor (PMID 39613235)
- [the compound results in increased abundance of Iron] which results in decreased cellular metabolic process, in Endometrium, Stromal Cells, Cells, Cultured (PMID 34826546)
- [the compound results in increased abundance of Iron] which results in decreased cellular metabolic process, in B-Lymphocytes, Cell Line, Tumor (PMID 39613235)
- [Cytarabine co-treated with [the compound results in increased abundance of Iron]] results in increased detection of oxidative stress, in B-Lymphocytes, Cell Line, Tumor (PMID 39613235)
- [[Cytarabine co-treated with [the compound results in increased abundance of Iron]] results in increased detection of oxidative stress] which results in increased abundance of Malondialdehyde, in B-Lymphocytes, Cell Line, Tumor (PMID 39613235)
- [[Cytarabine co-treated with [the compound results in increased abundance of Iron]] results in increased detection of oxidative stress] which results in increased abundance of Reactive Oxygen Species, in B-Lymphocytes, Cell Line, Tumor (PMID 39613235)
- [[[Fatty Acids, Omega-3 results in increased abundance of [Eicosapentaenoic Acid co-treated with Docosahexaenoic Acids]] co-treated with [the compound results in increased abundance of Iron]] co-treated with Cytarabine] results in increased detection of oxidative stress, in B-Lymphocytes, Cell Line, Tumor (PMID 39613235)
- [[[[Fatty Acids, Omega-3 results in increased abundance of [Eicosapentaenoic Acid co-treated with Docosahexaenoic Acids]] co-treated with [the compound results in increased abundance of Iron]] co-treated with Cytarabine] results in increased detection of oxidative stress] which results in increased abundance of Malondialdehyde, in B-Lymphocytes, Cell Line, Tumor (PMID 39613235)
- [[[[Fatty Acids, Omega-3 results in increased abundance of [Eicosapentaenoic Acid co-treated with Docosahexaenoic Acids]] co-treated with [the compound results in increased abundance of Iron]] co-treated with Cytarabine] results in increased detection of oxidative stress] which results in increased abundance of Reactive Oxygen Species, in B-Lymphocytes, Cell Line, Tumor (PMID 39613235)
- [[Fatty Acids, Omega-3 results in increased abundance of [Eicosapentaenoic Acid co-treated with Docosahexaenoic Acids]] co-treated with [the compound results in increased abundance of Iron]] results in increased detection of oxidative stress, in B-Lymphocytes, Cell Line, Tumor (PMID 39613235)
- [[[Fatty Acids, Omega-3 results in increased abundance of [Eicosapentaenoic Acid co-treated with Docosahexaenoic Acids]] co-treated with [the compound results in increased abundance of Iron]] results in increased detection of oxidative stress] which results in increased abundance of Reactive Oxygen Species, in B-Lymphocytes, Cell Line, Tumor (PMID 39613235)
- [[the compound results in increased abundance of Iron] which co-treated with Fatty Acids, Omega-3] results in increased detection of oxidative stress, in B-Lymphocytes, Cell Line, Tumor (PMID 39613235)
- [[[the compound results in increased abundance of Iron] which co-treated with Fatty Acids, Omega-3] results in increased detection of oxidative stress] which results in increased abundance of Reactive Oxygen Species, in B-Lymphocytes, Cell Line, Tumor (PMID 39613235)
- [the compound results in increased abundance of Iron] which results in increased detection of oxidative stress, in B-Lymphocytes, Cell Line, Tumor (PMID 39613235)
- [[the compound results in increased abundance of Iron] which results in increased detection of oxidative stress] which results in increased abundance of Malondialdehyde, in B-Lymphocytes, Cell Line, Tumor (PMID 39613235)
- [[the compound results in increased abundance of Iron] which results in increased detection of oxidative stress] which results in increased abundance of Reactive Oxygen Species, in B-Lymphocytes, Cell Line, Tumor (PMID 39613235)
- the compound inhibits the reaction [[Palmitic Acid affects iron ion homeostasis] which results in decreased abundance of Iron], in Hep G2 Cells (PMID 32283200)
- [Cytarabine co-treated with [[the compound results in increased abundance of Iron] co-treated with [Fatty Acids, Omega-3 results in increased abundance of [Eicosapentaenoic Acid co-treated with Docosahexaenoic Acids]]]] results in increased lactate dehydrogenase activity, in B-Lymphocytes, Cell Line, Tumor, Extracellular Fluid (PMID 39613235)
- [Cytarabine co-treated with [the compound results in increased abundance of Iron]] results in increased lactate dehydrogenase activity, in B-Lymphocytes, Cell Line, Tumor, Extracellular Fluid (PMID 39613235)
- [[the compound results in increased abundance of Iron] co-treated with [Fatty Acids, Omega-3 results in increased abundance of [Eicosapentaenoic Acid co-treated with Docosahexaenoic Acids]]] results in increased lactate dehydrogenase activity, in B-Lymphocytes, Cell Line, Tumor, Extracellular Fluid (PMID 39613235)
- [[the compound results in increased abundance of Iron] which co-treated with Fatty Acids, Omega-3] results in increased lactate dehydrogenase activity, in B-Lymphocytes, Cell Line, Tumor, Extracellular Fluid (PMID 39613235)
- [[[Fatty Acids, Omega-3 results in increased abundance of [Eicosapentaenoic Acid co-treated with Docosahexaenoic Acids]] co-treated with [the compound results in increased abundance of Iron]] co-treated with Cytarabine] affects mitotic cell cycle process, in B-Lymphocytes, Cell Line, Tumor (PMID 39613235)
- [[[[Fatty Acids, Omega-3 results in increased abundance of [Eicosapentaenoic Acid co-treated with Docosahexaenoic Acids]] co-treated with [the compound results in increased abundance of Iron]] co-treated with Cytarabine] affects mitotic cell cycle process] which results in increased mitotic G1 phase, in B-Lymphocytes, Cell Line, Tumor (PMID 39613235)
- [Buthionine Sulfoximine co-treated with the compound] affects peptidyl-tyrosine phosphorylation, in Lung, Cell Line, Tumor (PMID 17191120)
- BECN1 protein affects the reaction [Hydrogen Peroxide inhibits the reaction [[[the compound results in increased abundance of Iron] which results in increased protein lipidation] which results in increased lipidation of MAP1LC3B protein]], in Endometrium, Stromal Cells, Cells, Cultured (PMID 34826546)
- Chloroquine promotes the reaction [[[the compound results in increased abundance of Iron] which results in increased protein lipidation] which results in increased lipidation of MAP1LC3B protein], in Endometrium, Stromal Cells, Cells, Cultured (PMID 34826546)
- Chloroquine promotes the reaction [olaparib promotes the reaction [[[the compound results in increased abundance of Iron] which results in increased protein lipidation] which results in increased lipidation of MAP1LC3B protein]], in Endometrium, Stromal Cells, Cells, Cultured (PMID 34826546)
- [the compound results in increased abundance of Iron] which results in increased protein lipidation, in Endometrium, Stromal Cells, Cells, Cultured (PMID 34826546)
- [[the compound results in increased abundance of Iron] which results in increased protein lipidation] which results in increased lipidation of MAP1LC3B protein, in Endometrium, Stromal Cells, Cells, Cultured (PMID 34826546)
- Hydrogen Peroxide inhibits the reaction [Chloroquine promotes the reaction [[[the compound results in increased abundance of Iron] which results in increased protein lipidation] which results in increased lipidation of MAP1LC3B protein]], in Endometrium, Stromal Cells, Cells, Cultured (PMID 34826546)
- Hydrogen Peroxide inhibits the reaction [[[the compound results in increased abundance of Iron] which results in increased protein lipidation] which results in increased lipidation of MAP1LC3B protein], in Endometrium, Stromal Cells, Cells, Cultured (PMID 34826546)
- olaparib promotes the reaction [Chloroquine promotes the reaction [[[the compound results in increased abundance of Iron] which results in increased protein lipidation] which results in increased lipidation of MAP1LC3B protein]], in Endometrium, Stromal Cells, Cells, Cultured (PMID 34826546)
- olaparib promotes the reaction [[[the compound results in increased abundance of Iron] which results in increased protein lipidation] which results in increased lipidation of MAP1LC3B protein], in Endometrium, Stromal Cells, Cells, Cultured (PMID 34826546)
- PARP1 protein affects the reaction [Chloroquine promotes the reaction [[[the compound results in increased abundance of Iron] which results in increased protein lipidation] which results in increased lipidation of MAP1LC3B protein]], in Endometrium, Stromal Cells, Cells, Cultured (PMID 34826546)
- SIRT1 protein affects the reaction [[[the compound results in increased abundance of Iron] which results in increased protein lipidation] which results in increased lipidation of MAP1LC3B protein], in Endometrium, Stromal Cells, Cells, Cultured (PMID 34826546)
- BECN1 protein affects the reaction [[the compound results in increased abundance of Iron] promotes the reaction [[Hydrogen Peroxide affects reactive oxygen species metabolic process] which results in increased abundance of Reactive Oxygen Species]], in Endometrium, Stromal Cells, Cells, Cultured, Mitochondria (PMID 34826546)
- [the compound results in increased abundance of Iron] promotes the reaction [[Hydrogen Peroxide affects reactive oxygen species metabolic process] which results in increased abundance of Reactive Oxygen Species], in Endometrium, Stromal Cells, Cells, Cultured, Mitochondria (PMID 34826546)

Compound: ferric ammonium citrate (MeSH C013531)
